SynGO synapse annotation of Rpl7
GO-CAM causal activity model. Organism: Mus musculus.
Rationale: 18/5/2018 Pim rule: NAS_CPLX_1 rationale: Ribosomes are present in the axonal compartment (Fig.1, RL22 used as marker protein using the RiboTag mouse line; electron and fluorescence microscopy) and protein translation is shown to occur in this compartment (PMID:27321671). RL7 is a generally accepted constituent of the ribosome. No functions of RL7 are known independent from the ribosomal complex. Inference to term "translation (GO:0006412)" occurs_in "presynapse (GO:0098793)" is trivial. C_ref CC: SynGO ID #1681 ("presynaptic ribosome") P_inf CC: SynGO ID #628 P_inf CC additional: - Bayes et al.(2012), PMID:23071613, TableS1, prep:psd - Takamori et al.(2006), PMID:17110340, TableS1, prep:sv - Collins et al.(2006), PMID:16635246, consensus, prep:psd - Distler et al.(2014), PMID:25211037, Table S1, prep:synapse - Pocklington et al.(2006), PMID:16738568, Table S1, prep:masc-complex Complex membership: RL7 protein is a fixed member of the 60S ribosomal subunit complex. - Shown in crystal structure (PMID:28138070, see Fig.1, name: ul30) - GO annotations to "structural constituent of ribosome (GO:0003735)" (ISO and IEA). Experimental description: Briefly adult mouse brains (2-16 months, 20 animals, 10 g wet weight) were homogenized ... p. 915
Gene products: Rpl7

Annotated activities:
1. activity of Rpl7 [PMID 16452087]
   part of: translation at presynapse [PMID 16452087]